# Metampicillin sodium
KEGG drug D08191
Also called: Serfabiotic (TN)

[Properties]
Formula: C17H18N3O4S. Na
Exact mass: 383.0916
Mol weight: 383.40

[Efficacy]
Antibacterial, Cell wall biosynthesis inhibitor

[Targets]
penicillin binding protein

[Pathways of the targets]
Peptidoglycan biosynthesis (ko00550)

[Interactions]
Drug interaction

[Class]
Antibacterial
DG01710  beta-Lactam antibiotic
DG01713  Penicillin skeleton group
DG01480  Penicillin
DG01780  Extended spectrum penicillin

[Classification]
Anatomical Therapeutic Chemical (ATC) classification > J ANTIINFECTIVES FOR SYSTEMIC USE > J01 ANTIBACTERIALS FOR SYSTEMIC USE > J01C BETA-LACTAM ANTIBACTERIALS, PENICILLINS > J01CA Penicillins with extended spectrum > J01CA14 Metampicillin
Drug groups > Antibacterial > DG01710  beta-Lactam antibiotic > DG01713  Penicillin skeleton group > DG01480  Penicillin > DG00528  Metampicillin
Drug groups > Antibacterial > DG01780  Extended spectrum penicillin > DG00528  Metampicillin
Antimicrobials > Antibacterials > Cell wall biosynthesis inhibitor, beta-lactam > Extended spectrum penicillin

[Comment]
ATC code: J01CA14
Chemical structure group: DG00528

[Cross-references]
PubChem: 96024881
LigandBox: D08191
